Organism: Homo sapiens
Source: Phosphatome, fold

Members (5):
- NUDT10, NUDT11, NUDT14, NUDT3, NUDT4

Category: Nudix